Reaction: PMF [side 1] + 6G,6-kestotetraose [side 1] = PMF [side 2] + 6G,6-kestotetraose [side 2]
Mass and charge balanced. Transport between compartments.

The same reaction in each source database:
- ModelSEED: H+ [outside] + 6G,6-kestotetraose [outside] = H+ [inside] + 6G,6-kestotetraose [inside]

Names: TRANS-RXNAVI-26524.ce.brachyexp.CPD-2281_CPD-2281

Source identifiers: ModelSEED rxn29579
MetaNetX MNXR178866
